# Tivumecirnon (USAN/INN)
KEGG drug D12884

Properties:
* Formula: C24H27Cl2F3N6O
* Exact mass: 542.1575
* Mol weight: 543.41

Efficacy:
* Antineoplastic, Chemokine receptor 4 antagonist

Targets:
* CCR4 (CD194)

Pathways of the targets:
* Cytokine-cytokine receptor interaction (hsa04060)
* Chemokine signaling pathway (hsa04062)

Classification:
* Target-based classification of drugs > Signaling molecules and receptors > Cytokine receptors > Chemokine receptors > CCR4 (CD194)

Comment:
* Chemical structure group: DG03307

Cross-references:
* CAS: 2174938-78-2
* PubChem: 497621297
